A drug

Properties:
- Formula: C11H8ClNO2
- Exact mass: 221.0244
- Mol weight: 221.6397

Efficacy:
- Antidepressant, Antipsychotic

Name of this drug: Cyproximide (USAN)
KEGG drug D02654

Cross-references:
- CAS: 66537-94-8
- PubChem: 17396824
- LigandBox: D02654
